7-cyano-7-deazaguanine biosynthesis in Escherichia coli O17:K52:H18 (strain UMN026 / ExPEC)

Class: Purine metabolism

Member: 7-cyano-7-deazaguanine synthase, gene queC (ECUMN_0484), UniProt B7N8Z8, EC 6.3.4.20
  7-carboxy-7-carbaguanine + NH4(+) + 2 ATP => 7-cyano-7-carbaguanine + 2 AMP + 2 diphosphate + 2 H(+) [RHEA:27982]
  7-carboxy-7-carbaguanine + ATP + H(+) => 7-carboxyadenylyl-7-carbaguanine + diphosphate [RHEA:85175]
  7-carboxyadenylyl-7-carbaguanine + NH4(+) => 7-amido-7-carbaguanine + AMP + 2 H(+) [RHEA:85179]
  7-amido-7-carbaguanine + ATP => 7-iminomethyladenylyl-7-carbaguanine + diphosphate [RHEA:85183]
  7-iminomethyladenylyl-7-carbaguanine => 7-cyano-7-carbaguanine + AMP + H(+) [RHEA:85187]
  Cofactors: Zn(2+)
  Function: Catalyzes the ATP-dependent conversion of 7-carboxy-7-deazaguanine (CDG) to 7-cyano-7-deazaguanine (preQ(0)).
  Evidence for the pathway: by sequence model
